Compound: Apigenin 7-O-[beta-D-apiosyl-(1->2)-beta-D-glucoside]
KEGG compound C04858
Also called: 7-O-(beta-D-Apiofuranosyl-1,2-beta-D-glucosyl)-5,7,4'-trihydroxyflavone; Apiin; 7-[(2-O-D-Apio-beta-D-furanosyl-beta-D-glucopyranosyl)oxy]-5-hydroxy-2-(4-hydroxy-phenyl)-4H-1-benzopyran-4-one; Apigenin-7-apioglucoside; Apioside

Properties
Formula: C26H28O14
Exact mass: 564.1479
Mol weight: 564.49

Reactions
UDP-apiose + Apigenin 7-O-beta-D-glucoside <=> UDP + Apigenin 7-O-[beta-D-apiosyl-(1->2)-beta-D-glucoside] (R04526, EC 2.4.2.25)
Malonyl-CoA + Apigenin 7-O-[beta-D-apiosyl-(1->2)-beta-D-glucoside] <=> CoA + Malonylapiin (R04618, EC 2.3.1.115)

Pathways
Flavone and flavonol biosynthesis (map00944)

Classification
Lipids > PK  Polyketides > PK12 Flavonoids > PK1211 Flavones and Flavonols
Phytochemical compounds > Flavonoids > Flavonoids > Flavones
Glycosides > O-glycosides > Flavonoid glycosides > Flavones and flavonols
Dietary phytochemicals [br08012.html] > Flavonoids

Cross-references
CAS: 26544-34-3
PubChem: 7413
LIPIDMAPS: LMPK12110337
KNApSAcK: C00001019
NIKKAJI: J41.409C
